MNXR105188: Valine reversible mitochondrial transport via proton symport

Reaction: PMF [side 1] + L-valine [side 1] = PMF [side 2] + L-valine [side 2]
Mass and charge balanced. Transport between compartments.
Compounds:
- PMF (MNXM01; mnx:PMF), H, charge 1, SMILES [H+]
- L-valine (MNXM199; chebi:57762), C5H11NO2, charge 0, SMILES CC(C)[C@H]([NH3+])C(=O)[O-]

The same reaction in each source database:
- BiGG VALt2m (Valine reversible mitochondrial transport via proton symport): H+ [mitochondrion] + L-Valine [mitochondrion] = H+ [cytosol] + L-Valine [cytosol]
- BiGG VALt2r (L valine reversible transport via proton symport): H+ [cytosol] + L-Valine [cytosol] = H+ [extracellular] + L-Valine [extracellular]
- BiGG VALt2rpp (L-valine reversible transport via proton symport (periplasm)): H+ [cytosol] + L-Valine [cytosol] = H+ [periplasm] + L-Valine [periplasm]
- BiGG VALth (Amino acid transporter (val-L), chloroplast): H+ [chloroplast] + L-Valine [chloroplast] = H+ [cytosol] + L-Valine [cytosol]
- ModelSEED rxn05669 (TRANS-RXNBWI-115637.ce.maizeexp.VAL_VAL; Amino acid transporter (val-L); L-valine reversible transport via proton symport; L-valine transport in via proton symport; Valine reversible transport via proton symport): H+ [outside] + L-Valine [outside] = H+ [inside] + L-Valine [inside]
- ModelSEED rxn09374 (L-valine reversible transport via proton symport (periplasm); Amino acid transporter (val-L); L-valine reversible transport via proton symport; L-valine transport in via proton symport; VALt2rpp; Valine reversible transport via proton symport): H+ [outside] + L-Valine [outside] = H+ [inside] + L-Valine [inside]
- ModelSEED rxn09707 (Valine reversible mitochondrial transport via proton symport; Amino acid transporter (val-L); L-valine reversible transport via proton symport; L-valine transport in via proton symport; VALt2m; Valine reversible transport via proton symport): H+ [inside] + L-Valine [inside] = H+ [outside] + L-Valine [outside]
- ModelSEED rxn11190 (branched chain amino acid permease; rll_77): H+ [outside] + Valine [outside] = H+ [inside] + L-Valine [inside]
- ModelSEED rxn34418 (Amino acid transporter (val-L), chloroplast; Amino acid transporter (val-L); L-valine reversible transport via proton symport; L-valine transport in via proton symport; R_VALth; Valine reversible transport via proton symport): H+ [inside] + L-Valine [inside] = H+ [outside] + L-Valine [outside]
- VMH VALt2: h [extracellular] + L-valine [extracellular] => h [cytosol] + L-valine [cytosol]
- VMH VALt2pp: h [periplasm] + L-valine [periplasm] => h [cytosol] + L-valine [cytosol]
- VMH VALt2r: h [extracellular] + L-valine [extracellular] => h [cytosol] + L-valine [cytosol]
- VMH VALt2rpp: h [periplasm] + L-valine [periplasm] => h [cytosol] + L-valine [cytosol]
